Lactose-6-phosphate (cpd03194) in ModelSEED biochemistry

formula C12H21O14P, charge -2, mass 421.0; SMILES O=P([O-])([O-])OC[C@H]1O[C@@H](O[C@H]2[C@H](O)[C@@H](O)C(O)O[C@@H]2CO)[C@H](O)[C@@H](O)[C@H]1O; InChIKey ITPHOIFCAFNCLL-QKKXKWKRSA-L

Synonyms: 4-O-(6-O-phosphonato-beta-D-galactopyranosyl)-D-glucopyranose; 6-O-phosphonato-beta-D-galactopyranosyl-(1->4)-D-glucopyranose; CPD-15973; Lactose 6-phosphate; alpha-lactose 6'-phosphate; lactose 6'-phosphate; lactose 6-phosphate

KEGG C05396, G10517; MetaCyc CPD-15973, LACTOSE-6P; ChEBI 79080; BiGG lac6p

Formed in:
- LACT + Protein N-pros-phosphohistidine <=> Lactose-6-phosphate + Protein histidine (rxn06677, EC 2.7.1.69)
- Phosphoenolpyruvate [inside] + LACT [outside] => Pyruvate [inside] + Lactose-6-phosphate [inside] (rxn10865)
- beta-Lactose + Protein N-pros-phosphohistidine <=> Lactose-6-phosphate + Protein histidine (rxn15459, EC 2.7.1.69)
- H+ + LACT + Protein-3-phospho-L-histidines <=> Lactose-6-phosphate + Protein-Histidines (rxn20022, EC 2.7.1.69)
- H+ [inside] + LACT [outside] + PTSH-PHOSPHORYLATED [inside] <=> Lactose-6-phosphate [inside] + Protein-Histidines [inside] (rxn42399, EC 2.7.1.207)
- LACT [outside] + N(pros)-phospho-L-histidyl-[protein] [inside] <=> Lactose-6-phosphate [inside] + L-histidyl-[protein] [inside] (rxn51542)
Consumed in:
- H2O + Lactose-6-phosphate <=> Phosphate + LACT (rxn01228, EC 3.2.1.23)
- H2O + Lactose-6-phosphate <=> beta-D-Glucose + 6-Phospho-D-galactose (rxn02332, EC 3.2.1.85)
- H2O + Lactose-6-phosphate <=> D-Glucose + 6-Phospho-D-galactose (rxn10852, EC 3.2.1.85)